Regulon: swrAA regulon
Species: Bacillus subtilis subsp. subtilis str. 168
Database: Abasy Atlas
Regulator gene: BSU35230, pseudo

Activated targets (32):
- flhB (BSU16380), flagellar biosynthetic protein FlhB: weak evidence
- flhA (BSU16390), flagellar biosynthesis protein FlhA: weak evidence
- flhF (BSU16400), flagellar biosynthesis protein FlhF: weak evidence
- ylxG (BSU16280), flagellar hook capping protein: weak evidence
- cheW (BSU16440), chemotaxis protein CheW: weak evidence
- sigD (BSU16470), RNA polymerase sigma-D factor: weak evidence
- cheY (BSU16330), chemotaxis protein CheY: weak evidence
- cheD (BSU16460), chemoreceptor glutamine deamidase CheD: weak evidence
- cheB (BSU16420), chemotaxis response regulator protein-glutamate methylesterase: weak evidence
- cheC (BSU16450), Chey-P phosphatase CheC: weak evidence
- cheA (BSU16430), chemotaxis protein CheA: weak evidence
- ylzI (BSU16299), hypothetical protein: weak evidence
- fliY (BSU16320), flagellar motor switch phosphatase FliY: weak evidence
- ylxF (BSU16260), FlaA locus 22.9 kDa protein: weak evidence
- fliZ (BSU16340), flagellar biosynthetic protein FliZ: weak evidence
- ylxH (BSU16410), flagellum site-determining protein YlxH: weak evidence
- fliQ (BSU16360), flagellar biosynthetic protein FliQ: weak evidence
- fliP (BSU16350), flagellar biosynthetic protein FliP: weak evidence
- fliR (BSU16370), flagellar biosynthetic protein FliR: weak evidence
- fliM (BSU16310), flagellar motor switch protein FliM: weak evidence
- fliL (BSU16300), flagellar protein FliL: weak evidence
- fliI (BSU16240), flagellum-specific ATP synthase: weak evidence
- fliH (BSU16230), flagellar assembly protein FliH: weak evidence
- fliK (BSU16270), flagellar hook-length control protein: weak evidence
- fliJ (BSU16250), flagellar FliJ protein: weak evidence
- fliE (BSU16200), flagellar hook-basal body complex protein FliE: weak evidence
- fliG (BSU16220), flagellar motor switch protein FliG: weak evidence
- fliF (BSU16210), flagellar M-ring protein: weak evidence
- swrB (BSU16480), coupling factor for flagellin transcription and translation: weak evidence
- flgC (BSU16190), flagellar basal-body rod protein FlgC: weak evidence
- flgB (BSU16180), flagellar basal body rod protein FlgB: weak evidence
- flgG (BSU16290), flagellar basal-body rod protein FlgG: weak evidence
